# MUSK
Organism: Homo sapiens
Protein name: Muscle, skeletal receptor tyrosine-protein kinase

Ligands in cell-cell communication lists:
1. AGRN (Agrin): listed by Baccin 2019 (via LIANA), CellTalkDB, Cellinker (via LIANA), ConnectomeDB2025, HPMR (via LIANA), LIANA consensus, LRdb, NicheNet v1, NicheNet v2, OmniPath ligrecextra, Ramilowski 2015, Raredon 2019, connectomeDB2020, iTALK; secreted ligand; inferred from the human pair; literature supported; stimulation; Matrix glycoproteins; PMID 8653787, 18848351, 37252960, 23331499
2. COLQ (Acetylcholinesterase collagenic tail peptide): listed by Baccin 2019 (via LIANA), CellTalkDB, Cellinker (via LIANA), ConnectomeDB2025, LIANA consensus, LRdb, NicheNet v2, OmniPath ligrecextra, Ramilowski 2015, connectomeDB2020, iTALK; secreted ligand; inferred from the human pair; literature supported; PMID 15159418
3. WNT11 (Protein Wnt-11): listed by CellTalkDB, ConnectomeDB2025, LIANA consensus, NicheNet v1, NicheNet v2; inferred from the human pair; predicted; PMID 22309736
4. WNT9A (Protein Wnt-9a): listed by ConnectomeDB2025, NicheNet v1, NicheNet v2; inferred from the human pair; predicted; PMID 22309736
5. IL6 (Interleukin-6): listed by Cellinker (via LIANA), LIANA consensus
6. 24-Epibrassinolide: listed by MetaLinksDB; metabolite binding; score 339
7. BMP4 (Bone morphogenetic protein 4): listed by ConnectomeDB2025; inferred from the human pair; PMID 27601729
8. DLL1 (Delta-like protein 1): listed by NicheNet v2
9. Fumaric acid: listed by MetaLinksDB; metabolite binding; score 428
10. L-2,4-diaminobutyric acid: listed by MetaLinksDB; metabolite binding; score 428
11. Sunitinib: listed by MetaLinksDB; metabolite binding; score 503; metabolite inhibition
12. beta-Sitostenone: listed by MetaLinksDB; metabolite binding; score 428